Pathway figure: Surface layer protein A from hypervirulent Clostridioides difficile ribotypes induce significant changes in the gene expression of tight junctions and inflammatory response in human intestinal epithelial cells
Paper: Surface layer protein A from hypervirulent Clostridioides difficile ribotypes induce significant changes in the gene expression of tight junctions and inflammatory response in human intestinal epithelial cells. Maryam Noori, et al. BMC Microbiol. 2022;22:259. PMC9608920, F4
Text mining of the figure suggests these Homo sapiens genes: ACTA1, ACTA2, ACTB, ACTC1, ACTG1, ACTG2, F11R, CDH1, FZR1, NFKB1, TNF, CXCL8, IL6, IL18

Caption: The effects of SlpA extracted from C. difficile clinical strains on human colon carcinoma cell line HT-29. SlpA binds to its receptor, TLR-4, results in increased expression and production of proinflammatory cytokines such as TNF-α, IL-6 and IL-8 in intestinal epithelial cells. SlpA from certain C. difficile RTs (SlpA purified from RT126) could significantly enhance IL-1β production in the gut, possibly through the bioprocessing of pro-IL-1β to its active form IL-1β following activation of the inflammasome pathway. Additionally, SlpA could distrupt tight junction and subsequently may increase intestinal permeability. RT, ribotype; TLR-4, toll-like receptor-4
